The Azobenzene-photoswitch-regulated RegX3 (Tris-thiourea transporter) (AP-RegX3) Family (TC 1.D.283)

Transporter Classification Database family. Class 1: Channels/Pores; subclass 1.D: Non-Ribosomally Synthesized Channels.

The Azobenzene-photoswitch-regulated RegX3 (Tris-thiourea transporter) (AP-RegX3) Family Ajoene is a natural compound with enhanced antimycobacterial and antibiofilm properties mediated by efflux pump modulation and ROS generation against M. smegmatisSarangi et al. 2024 explored the potential of Ajoene, a naturally occurring garlic extract-derived compound, for potential TB treatment. Mycobacterium smegmatis was used to investigate Ajoene's efficiency. In vitro techniques like antimicrobial susceptibility, antibiofilm, EtBr accumulation assay, and ROS assay evaluated the potency of Ajoene and conventional TB drugs against Mycobacterium smegmatis. An in-silico study also investigated the interaction between Ajoene and quorum-sensing proteins, specifically RegX3, MSMEG_5244, and MSMEG_3944, which are involved in biofilm formation and sliding activity. Ajoene exhibited significant antibacterial activity by inhibiting growth and showing bactericidal effects. It also showed additive interactions with common antibiotics such as Isoniazid and Rifampicin. Furthermore, Ajoene demonstrated a comparative interaction with commonly used antibiotics, such as Isoniazid and Rifampicin, and reduced M. smegmatis motility, both alone and in combination with these antibiotics. In silico analysis shows that Ajoene exhibited a higher binding affinity with regX3, a protein orthologous to the regX3 gene in Mtb. Ajoene also demonstrated consistent antibiofilm effects, particularly when combined synergistically with Isoniazid and/or Rifampicin. Mechanistic investigations demonstrated Ajoene's potential to inhibit efflux pumps and promote ROS generation in bacteria, suggesting a potential direct killing mechanism (Sarangi et al. 2024). Transporters 1 and 2 (see Sarangi et al. 2024) were synthesized in one step by reacting previously reported tris(2-isothiocyanatoethyl)amine with commercially available 4-aminoazobenzene and known 4-aminomethylazobenzene, respectively.